L-methionine biosynthesis I

Organisms with evidence: Escherichia coli K-12 substr. MG1655Inferred from experiment
Source: MetaCyc

Reaction steps:
1. L-homoserine + succinyl-CoA => O-succinyl-L-homoserine + coenzyme A (EC 2.3.1.46; HOMSUCTRAN-RXN)
   enzyme: homoserine O-succinyltransferase [Escherichia coli], encoded by metA (b4013); inhibited by iodoacetamide, S-adenosyl-L-methionine (allosteric), diethylpyrocarbonate, L-methionine (allosteric), α-methylmethionine; located in cytosol
2. O-succinyl-L-homoserine + L-cysteine <=> L-cystathionine + succinate + H+ (EC 2.5.1.48; O-SUCCHOMOSERLYASE-RXN)
   enzyme: cystathionine γ-synthase [Saccharomyces cerevisiae], encoded by STR2 (YJR130C)
   enzyme: O-succinylhomoserine(thiol)-lyase [Escherichia coli], encoded by metB (b3939); cofactors: pyridoxal 5'-phosphate; located in cytosol
   enzyme: cystathionine γ-lyase [Helicobacter pylori], encoded by metB (HP_0106)
3. L-cystathionine + H2O => L-homocysteine + pyruvate + ammonium (EC 4.4.1.13; CYSTATHIONINE-BETA-LYASE-RXN)
   enzyme: cystathionine β-lyase [Escherichia coli], encoded by malY (b1622); cofactors: pyridoxal 5'-phosphate; located in cytosol
   enzyme: L-cystathionine β-lyase [Corynebacterium striatum], encoded by metC (Q64HC5); cofactors: pyridoxal 5'-phosphate
   enzyme: cystathionine β-lyase [Saccharomyces cerevisiae], encoded by STR3 (YGL184C); cofactors: pyridoxal 5'-phosphate; located in peroxisomal membrane
   enzyme: cystathionine β-lyase [Escherichia coli], encoded by metC (b3008); cofactors: pyridoxal 5'-phosphate; inhibited by trifluoroalanine (irreversible), L-cysteine (competitive), (2S,3E)-2-amino-4-(2-aminoethoxy)but-3-enoate (competitive); located in cytosol
   enzyme: cystathionine β-lyase [Arabidopsis thaliana], encoded by CBL1 (At3g57050); cofactors: pyridoxal 5'-phosphate; inhibited by (2S,3E)-2-amino-4-(2-aminoethoxy)but-3-enoate
4. 5-methyltetrahydropteroyl tri-L-glutamate + L-homocysteine => tetrahydropteroyl tri-L-glutamate + L-methionine (EC 2.1.1.14; HOMOCYSMET-RXN)
   enzyme: 5-methyltetrahydropteroyltriglutamate:homocysteine S-methyltransferase, gene not recorded (protein methionine synthase)
   enzyme: methionine synthase [Arabidopsis thaliana], encoded by AtMS2 (At3g03780); located in cytosol
   enzyme: cobalamin-independent homocysteine transmethylase [Escherichia coli], encoded by metE (b3829); cofactors: Zn2+; inhibited by EDTA, 5-methyl-tetrahydropteroyl-α-glutamylglutamate, pteroyl-γ-glutamyl-γ-glutamylglutamate (competitive), tetrahydropteroyl-α-glutamylglutamate (competitive); located in cytosol
   enzyme: cobalamin-independent homocysteine transmethylase [Bacillus subtilis], encoded by metE (BSU13180)
   enzyme: cobalamin-independent methionine synthase [Corynebacterium glutamicum], encoded by metE (Cgl1139)
   enzyme: homocysteine methyltransferase [Saccharomyces cerevisiae], encoded by met6 (YER091C)
   enzyme: methionine synthase, gene not recorded; inhibited by phosphate, EDTA
   enzyme: methionine synthase, gene not recorded
   enzyme: cobalamin-independent homocysteine transmethylase [Solanum tuberosum], encoded by StMS1
   enzyme: cobalamin-independent homocysteine transmethylase [Arabidopsis thaliana], encoded by AtMS1; located in cytosol
   enzyme: cobalamin-independent homocysteine transmethylase [Catharanthus roseus], encoded by metE; located in cytosol
5. L-homocysteine + a 5-methyltetrahydrofolate => L-methionine + a tetrahydrofolate (EC 2.1.1.13; HOMOCYSMETB12-RXN)
   enzyme: methionine synthase [Escherichia coli], encoded by metH (b4019); cofactors: methylcob(III)alamin, Zn2+; inhibited by L-methionine, 5,6,7,8-tetrahydrofolate; located in cytosol
   enzyme: methionine synthase [Methanothermobacter thermautotrophicus], encoded by metE (MTBMA_c11710); cofactors: a methylcobamide
   enzyme: methionine synthase [Homo sapiens], encoded by MTR (Q99707); cofactors: methylcob(III)alamin
   enzyme: cob(I)alamin-dependent methionine synthase [Corynebacterium glutamicum], encoded by metH (Q8NQD1)
   enzyme: methionine synthase, gene not recorded; cofactors: methylcob(III)alamin
   enzyme: cobalamin-dependent methionine synthase [Rattus norvegicus], encoded by Mtr
   enzyme: cobalamin-dependent methionine synthase [Phaeobacter inhibens], encoded by PGA1_c13350 (I7EYQ6), PGA1_c13370 (I7EW88), PGA1_c16040 (I7E0U3)
   follows step 3

Genes (18): metA, STR2, metB, malY, metC, STR3, CBL1, AtMS2, metE, met6, StMS1, AtMS1, metH, MTR, Mtr, PGA1_c13350, PGA1_c13370, PGA1_c16040

Identifier: HOMOSER-METSYN-PWY
Synonyms: L-methionine biosynthesis from L-homoserine; L-methionine biosynthesis by transsulfuration
Pathway class: L-methionine De Novo Biosynthesis
Part of: superpathway of L-homoserine and L-methionine biosynthesis; superpathway of L-lysine, L-threonine and L-methionine biosynthesis I; superpathway of L-methionine biosynthesis (transsulfuration)
Linked pathways: L-cysteine -> L-cysteine biosynthesis I; L-homoserine -> L-homoserine biosynthesis
Expected taxonomic range: Bacteria
Key reactions: homoserine O-succinyltransferase; O-succinylhomoserine(thiol)-lyase
References: PMID 12948640, 3309561, 9409150, 10482527

Summary:
L-methionine (met) is an essential amino acid and is required for a number of important cellular functions, including the initiation of protein synthesis, the methylation of DNA, rRNA and xenobiotics, and the biosynthesis of cysteine, phospholipids and polyamines.

Some bacteria can synthesize methionine using organic sulfur through transsulfuration of O-acylated homoserine with L-cysteine to form L-cystathionine. Cystathionine is then cleaved to L-homocysteine, which is methylated to methionine (this pathway) [PMID 3309561].

Some bacteria, yeast and fungi can use a different route in which they directly assimilate inorganic sulfur by a sulfhydrylation (see L-methionine biosynthesis III). In that route hydrogen sulfide (H2S), the final product of microbial sulfate reduction (see MetaCyc pathway sulfate reduction I (assimilatory)) reacts with O-acylated homoserine, with replacement of the acetyl group by sulfide to form homocysteine (see L-homocysteine biosynthesis).

L-homocysteine is methylated to L-methionine via either a cobalamin-independent enzyme ( EC 2.1.1.13) or a cobalamin-dependent enzyme ( EC 2.1.1.14), depending upon the species or growth conditions [PMID 9409150, 12948640].

The O-acyl group of homoserine is an acetyl group in fungi, yeast, and most Gram-positive bacteria (see L-methionine biosynthesis III) and a succinyl group in enteric bacteria and some other Gram-negative bacteria, such as Pseudomanas aeruginosa, and Pseudomonas putida (this pathway) ( [PMID 10482527, 3309561]).

While many organisms seem to contain both routes for methionine biosynthesis, in Escherichia coli and other enteric bacteria only the transsulfuration pathway is used (Greene, R.C. in [Neidhardt87] pp. 542-560). Published evidence for these pathways includes gene identification; complementation of known mutants; analysis of mutant phenotypes; and gene cloning, expression, and enzyme activity assays. The presence of EC 2.5.1.49, O-acetylhomoserine aminocarboxypropyltransferase was considered indicative of the presence of a direct sulfhydrylation pathway.
